SLIRP: innate immunity interactions
Curated in InnateDB. Organism: Homo sapiens.

- ADRB2 interacts with SLIRP (physical association). coimmunoprecipitation, epithelial cell, embryonic kidney cell line, PMID 23798571; affinity chromatography technology, PMID 23798571